MNXR192254: anthranilate,FAD:oxygen oxidoreductase (3-hydroxylating)

Reaction: FADH2 (MNXM1105762) + anthranilate (MNXM188) + 2 H(+) (MNXM1) + O2 (MNXM735438) = 3-hydroxyanthranilate (MNXM1108156) + FAD (MNXM1364149) + H2O (WATER)
Mass and charge balanced.
Compounds:
- FADH2 (MNXM1105762; chebi:58307), C27H33N9O15P2, charge -2, SMILES CC1=CC2=C(C=C1C)N(C[C@H](O)[C@H](O)[C@H](O)COP(=O)([O-])OP(=O)([O-])OC[C@H]1O[C@@H](N3C=NC4=C3N=CN=C4N)[C@H](O)[C@@H]1O)C1=C(N2)C(=O)NC(=O)N1
- anthranilate (MNXM188; chebi:16567), C7H6NO2, charge -1, SMILES NC1=C(C(=O)[O-])C=CC=C1
- H(+) (MNXM1; mnx:PROTON), H, charge 1, SMILES [H+]
- O2 (MNXM735438; chebi:15379), O2, charge 0, SMILES O=O
- 3-hydroxyanthranilate (MNXM1108156; chebi:36559), C7H6NO3, charge -1, SMILES NC1=C(C(=O)[O-])C=CC=C1O
- FAD (MNXM1364149; chebi:57692), C27H33N9O15P2, charge 0, SMILES CC1=CC2=C(C=C1C)N(C[C@H](O)[C@H](O)[C@H](O)COP(=O)(O)OP(=O)(O)OC[C@H]1O[C@@H](N3C=NC4=C3N=CN=C4N)[C@H](O)[C@@H]1O)C1=NC(=O)NC(=O)C1=N2
- H2O (WATER; mnx:WATER), H2O, charge 0, SMILES [H]O[H]
EC numbers: 1.14.14.8 (anthranilate 3-monooxygenase (FAD))

The same reaction in each source database:
- KEGG R09517 (anthranilate,FAD:oxygen oxidoreductase (3-hydroxylating)): Anthranilate + FADH2 + Oxygen <=> 3-Hydroxyanthranilate + FAD + H2O
- MetaCyc RXN-10724: anthranilate + dioxygen + FADH2 => H+ + 3-hydroxyanthranilate + H2O + FAD
- Rhea 27546: anthranilate + FADH2 + O2 = 3-hydroxyanthranilate + FAD + H2O + H(+)
- ModelSEED rxn16359 (anthranilate,FAD:oxygen oxidoreductase (3-hydroxylating); R09517; anthranilate 3-hydroxylase; anthranilate 3-monooxygenase (FAD); anthranilate hydroxylase): O2 + Anthranilate + FADH2 = H2O + FAD + 3-Hydroxyanthranilate
